MNXR143611: 6alpha-hydroxy-castasterone,NADPH---hemoprotein reductase:oxygen 6-oxidoreductase

Reaction: 6alpha-Hydroxycastasterone + [Reduced NADPH---hemoprotein reductase] + O2 = [Oxidized NADPH---hemoprotein reductase] + Castasterone + 2 H2O
Not balanced or not checked.
Compounds:
- 6alpha-Hydroxycastasterone (MNXM1372036; keggC:C15803), C28H50O5, charge 0, SMILES CC(C)[C@H](C)[C@@H](O)[C@H](O)[C@@H](C)[C@H]1CCC2[C@@H]3C[C@H](O)[C@H]4C[C@H](O)[C@H](O)C[C@]4(C)[C@H]3CC[C@@]21C
- [Reduced NADPH---hemoprotein reductase] (MNXM728239; keggC:C03024)
- O2 (MNXM735438; chebi:15379), O2, charge 0, SMILES O=O
- [Oxidized NADPH---hemoprotein reductase] (MNXM729103; keggC:C03161)
- Castasterone (MNXM736444; keggC:C15794), C28H48O5, charge 0, SMILES CC(C)[C@H](C)[C@@H](O)[C@H](O)[C@@H](C)[C@H]1CCC2[C@@H]3CC(=O)[C@H]4C[C@H](O)[C@H](O)C[C@]4(C)[C@H]3CC[C@@]21C
- H2O (WATER; mnx:WATER), H2O, charge 0, SMILES [H]O[H]
EC numbers: 1.14.14.179 (brassinosteroid 6-oxygenase)

The same reaction in each source database:
- KEGG R07451 (6alpha-hydroxy-castasterone,NADPH---hemoprotein reductase:oxygen 6-oxidoreductase): 6alpha-Hydroxycastasterone + Oxygen + [Reduced NADPH---hemoprotein reductase] <=> Castasterone + 2 H2O + [Oxidized NADPH---hemoprotein reductase]
